Glycosphingolipid metabolism in Homo sapiens
Subsystem of Recon3D, a genome-scale metabolic model of Homo sapiens, version 3.01. It holds 115 reactions and 58 genes.

- Uridine-5'-Diphosphate-D-Galactose + N-Acylsphingosine => H+ + Uridine Diphosphate + D-Galactosyl-N-Acylsphingosine in the extracellular space. N-Acylsphingosine Galactosyltransferase (EC 2.4.1.47), no gene assigned. PMID 423891, 9125199. IT - fixed proton
- Uridine-5'-Diphosphate-D-Galactose + N-Acylsphingosine => H+ + Uridine Diphosphate + D-Galactosyl-N-Acylsphingosine in the Golgi apparatus. N-Acylsphingosine Galactosyltransferase (EC 2.4.1.47), no gene assigned. PMID 423891, 9125199.
- Uridine-5'-Diphosphate-D-Galactose + D-Galactosyl-N-Acylsphingosine => H+ + Uridine Diphosphate + Digalactosylceramide in the Golgi apparatus. RE2666G, encoded by B4GALT6. PMID 7930586.
- Uridine-5'-Diphosphate-D-Galactose + N-Acylsphingosine => H+ + Uridine Diphosphate + D-Galactosyl-N-Acylsphingosine in the nucleus. N-Acylsphingosine Galactosyltransferase (EC 2.4.1.47), no gene assigned. PMID 423891, 9125199. IT - fixed proton
- N-Acylsphingosine + Uridine-5'-Diphosphate-D-Galactose => H+ + Uridine Diphosphate + D-Galactosyl-N-Acylsphingosine in the endoplasmic reticulum. N-Acylsphingosine Galactosyltransferase (EC 2.4.1.47), encoded by UGT8 or B4GALT6. PMID 423891, 9125199. IT - fixed proton
- Uridine-5'-Diphosphate-D-Galactose + D-Glucosyl-N-Acylsphingosine => H+ + Uridine Diphosphate + Beta-D-Galactosyl-1,4-Beta-D-Glucosylceramide in the cytosol. RE2680 (EC 5.1.99.4), no gene assigned. PMID 11172001.
- 3'-Phosphoadenylyl Sulfate + Beta-D-Galactosyl-1,4-Beta-D-Glucosylceramide => Adenosine 3,5-Bismonophosphate + Lactosylceramide Sulfate in the cytosol. Galactosylceramide Sulfotransferase (EC 2.8.2.11), encoded by GAL3ST1 or SULT1A3. PMID 1330860.
- Uridine-5'-Diphosphate-D-Galactose + Sphingosine <=> H+ + Uridine Diphosphate + Psychosine in the cytosol. UDP-Alpha-D-Galactose:Sphingosine 1-Beta-Galactosyltransferase (EC 2.4.1.23), no gene assigned. KEGG R01928.
- 3'-Phosphoadenylyl Sulfate + Psychosine => H+ + Adenosine 3,5-Bismonophosphate + Psychosine Sulfate in the cytosol. Galactosylceramide Sulfotransferase (EC 2.8.2.11), encoded by GAL3ST1 or SULT1A3. PMID 1330860.
- Uridine-5'-Diphosphate-D-Galactose + D-Glucosyl-N-Acylsphingosine => H+ + Uridine Diphosphate + Beta-D-Galactosyl-1,4-Beta-D-Glucosylceramide in the Golgi apparatus. RE2680G (EC 5.1.99.4), encoded by B4GALT6. PMID 11172001.
- H2O + Psychosine => Sphingosine + D-Galactose in the lysosome. Galactosylceramidase (EC 3.2.1.46), encoded by GALC. PMID 8281145.
- 3'-Phosphoadenylyl Sulfate + Psychosine => H+ + Adenosine 3,5-Bismonophosphate + Psychosine Sulfate in the Golgi apparatus. Galactosylceramide Sulfotransferase (EC 2.8.2.11), encoded by GAL3ST1. PMID 1330860.
- Galactosyl Glucosyl Ceramide + 3'-Phosphoadenylyl Sulfate => Adenosine 3,5-Bismonophosphate + Lactosylceramide Sulfate in the Golgi apparatus. Galactosylceramide Sulfotransferase (EC 2.8.2.11), encoded by GAL3ST1. PMID 1330860.
- Oxygen + H+ + NADPH + Dihydroceramide => 2 H2O + NADP+ + N-Acylsphingosine in the cytosol. Re2675C2 (EC 2.7.1.91), no gene assigned. PMID 22041191. taken from adipocyte model
- Uridine-5'-Diphosphate-D-Galactose + N-Acylsphingosine => H+ + Uridine Diphosphate + D-Galactosyl-N-Acylsphingosine in the cytosol. N-Acylsphingosine Galactosyltransferase (EC 2.4.1.47), no gene assigned. PMID 423891, 9125199.
- Uridine-5'-Diphosphate-D-Galactose + D-Galactosyl-N-Acylsphingosine => H+ + Uridine Diphosphate + Digalactosylceramide in the cytosol. RE2666, no gene assigned. PMID 7930586.
- H2O + N-Acetylneuraminyl-Galactosylceramide => H+ + N-Acetylneuraminate + D-Galactosyl-N-Acylsphingosine in the lysosome. Acylneuraminyl Hydrolase (EC 3.2.1.18), encoded by NEU2 or TICRR or NEU3 or NEU4 or NEU1. KEGG R04018.
- D-Galactosyl-N-Acylsphingosine + 3'-Phosphoadenylyl Sulfate => Sulfatide Galactocerebroside + Adenosine 3,5-Bismonophosphate in the lysosome. Galactosylceramide Sulfotransferase (EC 2.8.2.11), encoded by GAL3ST1. KEGG R04017.
- H2O + D-Galactosyl-N-Acylsphingosine => N-Acylsphingosine + D-Glucose in the lysosome. Galactosylceramidase (EC 3.2.1.46), encoded by GALC.
- H2O + Trihexosyl Ceramide => Galactosyl Glucosyl Ceramide + D-Galactose in the cytosol. Alpha-Galactosidase (EC 3.2.1.22), encoded by GLA. KEGG R05961.
- Galactosyl Glucosyl Ceramide + Uridine-5'-Diphosphate-N-Acetyl-D-Galactosamine => H+ + Uridine Diphosphate + Gibberellin A2 in the cytosol. (N-Acetylneuraminyl)-Galactosylglucosylceramide N-Acetylgalactosaminyltransferase (EC 2.4.1.92), encoded by B4GALNT1. KEGG R05938.
- Uridine-5'-Diphosphate-D-Galactose + Gibberellin A2 => H+ + Uridine Diphosphate + Gibberellin A1 in the cytosol. Ganglioside Galactosyltransferase (EC 2.4.1.62), encoded by B3GALT4 or B3GALT4. KEGG R05956.
- Cytidine-5'-Monophosphate-N-Acetyl-Beta-Neuraminate + Gibberellin A1 => H+ + Cytidine 5'-Monophosphate + Gm1B in the cytosol. Beta-Galactoside Alpha-2, 3-Sialyltransferase (EC 2.4.99.4), encoded by ST3GAL1 or ST3GAL4 or ST3GAL2. KEGG R05957.
- Cytidine-5'-Monophosphate-N-Acetyl-Beta-Neuraminate + Gm1B => H+ + Cytidine 5'-Monophosphate + Gd1C in the cytosol. HMR 0822 (EC 2.4.99.-), encoded by ST8SIA5. KEGG R05958.
- Cytidine-5'-Monophosphate-N-Acetyl-Beta-Neuraminate + Gm1B => H+ + Cytidine 5'-Monophosphate + N-Acetylneuraminosyl-D-Galactosyl-N-Acetyl-D-Galactosaminyl-(N-Acetylneuraminosyl)-D-Galactosyl-D-Glucosylceramide Dianion in the cytosol. HMR 0823 (EC 2.4.99.-, 2.4.99.7), encoded by ST6GALNAC5 or ST6GALNAC4 or ST6GALNAC6 or ST6GALNAC3. KEGG R05959.
- Cytidine-5'-Monophosphate-N-Acetyl-Beta-Neuraminate + N-Acetylneuraminosyl-D-Galactosyl-N-Acetyl-D-Galactosaminyl-(N-Acetylneuraminosyl)-D-Galactosyl-D-Glucosylceramide Dianion => H+ + Cytidine 5'-Monophosphate + Gt1A in the cytosol. HMR 0839 (EC 2.4.99.-), encoded by ST8SIA5. KEGG R05943.
- Cytidine-5'-Monophosphate-N-Acetyl-Beta-Neuraminate + Gt1A => H+ + Cytidine 5'-Monophosphate + Gq1B in the cytosol. Alpha-N-Acetylneuraminate Alpha-2, 8-Sialyltransferase (EC 2.4.99.8), encoded by ST8SIA1. KEGG R05995.
- H2O + Gq1B => N-Acetylneuraminate + Gt1B in the cytosol. Exo-Alpha-Sialidase (EC 3.2.1.18), encoded by NEU2 or NEU3 or NEU4 or NEU1 or NEU1 or NEU1. KEGG R05996.
- Cytidine-5'-Monophosphate-N-Acetyl-Beta-Neuraminate + Gt1B => H+ + Cytidine 5'-Monophosphate + Gq1B in the cytosol. HMR 0846 (EC 2.4.99.-), encoded by ST8SIA5. KEGG R05950.
- Cytidine-5'-Monophosphate-N-Acetyl-Beta-Neuraminate + Gt1B => H+ + Cytidine 5'-Monophosphate + Gq1Balpha in the cytosol. HMR 0848 (EC 2.4.99.-), encoded by ST6GALNAC6. KEGG R05951.
- Cytidine-5'-Monophosphate-N-Acetyl-Beta-Neuraminate + N-Acetylneuraminosyl-D-Galactosyl-N-Acetyl-D-Galactosaminyl-(N-Acetylneuraminosyl)-D-Galactosyl-D-Glucosylceramide Dianion => H+ + Cytidine 5'-Monophosphate + Gt1Aalpha in the cytosol. HMR_0840 (EC 2.4.99.-), encoded by ST6GALNAC6. KEGG R05945.
- Cytidine-5'-Monophosphate-N-Acetyl-Beta-Neuraminate + N-Acetylneuraminosyl-D-Galactosyl-N-Acetyl-D-Galactosaminyl-(N-Acetylneuraminosyl)-D-Galactosyl-D-Glucosylceramide Dianion => H+ + Cytidine 5'-Monophosphate + Gt1B in the cytosol. Alpha-N-Acetylneuraminate Alpha-2, 8-Sialyltransferase (EC 2.4.99.8), encoded by ST8SIA1. KEGG R06000.
- H2O + Gibberellin A1 => D-Galactose + Gibberellin A2 in the cytosol. Beta-Galactosidase (EC 3.2.1.23), encoded by LCT or GLB1L or GLB1. KEGG R05994.
- H2O + Gibberellin A2 => Galactosyl Glucosyl Ceramide + N-Acetyl-D-Galactosamine in the cytosol. Beta-N-Acetylhexosaminidase (EC 3.2.1.52), encoded by HEXB or HEXD or HEXA. KEGG R06001.
- Galactosyl Glucosyl Ceramide + Cytidine-5'-Monophosphate-N-Acetyl-Beta-Neuraminate => H+ + Cytidine 5'-Monophosphate + Alpha-N-Acetylneuraminosyl-(2->3)-Beta-D-Galactosyl-(1->4)-Beta-D-Glucosylceramide in the cytosol. Lactosylceramide Alpha-2, 3-Sialyltransferase (EC 2.4.99.9), encoded by ST3GAL5. KEGG R05937.
- H2O + Alpha-N-Acetylneuraminosyl-(2->3)-Beta-D-Galactosyl-(1->4)-Beta-D-Glucosylceramide => Galactosyl Glucosyl Ceramide + N-Acetylneuraminate in the cytosol. Exo-Alpha-Sialidase (EC 3.2.1.18), encoded by NEU2 or NEU3 or NEU4 or NEU1 or NEU1 or NEU1. KEGG R05999.
- Galactosyl Glucosyl Ceramide + Uridine-5'-Diphosphate-N-Acetyl-Alpha-D-Glucosamine => H+ + Uridine Diphosphate + Lactotriaosylceramide in the cytosol. Lactosylceramide 1, 3-N-Acetyl-Beta-D-Glucosaminyltransferase (EC 2.4.1.206), encoded by B3GNT5. KEGG R05971.
- Uridine-5'-Diphosphate-D-Galactose + Lactotriaosylceramide => H+ + Uridine Diphosphate + D-Glucosylceramide in the cytosol. Glucosaminylgalactosylglucosylceramide Beta-Galactosyltransferase (EC 2.4.1.86), encoded by B3GALT2 or B3GALT1 or B3GALT5. KEGG R06006.
- Cytidine-5'-Monophosphate-N-Acetyl-Beta-Neuraminate + D-Glucosylceramide => Cytidine 5'-Monophosphate + IV3-a-Neu5Ac-Lc4Cer ((Gal)2 (Glc)1 (GlcNAc)1 (Neu5Ac)1 (Cer)1) in the cytosol. N-Acetyllactosaminide Alpha-2, 3-Sialyltransferase (EC 2.4.99.6), encoded by ST3GAL4 or ST3GAL3. KEGG R06153.
- Guanosine-5'-Diphosphate-L-Fucose + IV3-a-Neu5Ac-Lc4Cer ((Gal)2 (Glc)1 (GlcNAc)1 (Neu5Ac)1 (Cer)1) => GDP + IV3-a-Neu5Ac,III4-a-Fuc-Lc4Cer ((Gal)2 (Glc)1 (GlcNAc)1 (LFuc)1 (Neu5Ac)1 (Cer)1) in the cytosol. 3-Galactosyl-N-Acetylglucosaminide 4-Alpha-L-Fucosyltransferase (EC 2.4.1.65), encoded by FUT5 or FUT6 or FUT3. KEGG R06165.
- H+ + GDP + (Gal)3 (Glc)1 (GlcNac)1 (LFuc)2 (Cer)1 <=> Guanosine-5'-Diphosphate-L-Fucose + Gal-Alpha1->3(Fuc-Alpha1->2)Gal-Beta1->3GlcNac-Beta1->3LacCer in the cytosol. 3-Galactosyl-N-Acetylglucosaminide 4-Alpha-L-Fucosyltransferase (EC 2.4.1.65), encoded by FUT5 or FUT6 or FUT3. KEGG R06164.
- Guanosine-5'-Diphosphate-L-Fucose + Galactosylgloboside => GDP + Globo-H ((Gal)3 (GalNAc)1 (Glc)1 (LFuc)1 (Cer)1) in the cytosol. Galactoside 2-Alpha-L-Fucosyltransferase (EC 2.4.1.69), encoded by FUT1 or FUT2. KEGG R05968.
- Guanosine-5'-Diphosphate-L-Fucose + D-Glucosylceramide => H+ + GDP + Lea glycolipid ((Gal)2 (Glc)1 (GlcNAc)1 (LFuc)1 (Cer)1) in the cytosol. HMR_0863 (EC 2.4.1.65), encoded by FUT5 or FUT6 or FUT3. KEGG R06155.
- Guanosine-5'-Diphosphate-L-Fucose + D-Glucosylceramide => H+ + GDP + Fuc-alpha1->2Gal-beta1->3GlcNAc-beta1->3Gal-beta1->4Glc-beta1-1'Cer in the cytosol. Galactoside 2-Alpha-L-Fucosyltransferase (EC 2.4.1.69), encoded by FUT1 or FUT2. KEGG R06156.
- Uridine-5'-Diphosphate-N-Acetyl-D-Galactosamine + Fuc-alpha1->2Gal-beta1->3GlcNAc-beta1->3Gal-beta1->4Glc-beta1-1'Cer => H+ + Uridine Diphosphate + Type Ia Glycolipid in the cytosol. HMR 0867 (EC 2.4.1.40), encoded by ABO or ABO. KEGG R06167.
- Guanosine-5'-Diphosphate-L-Fucose + Type Ia Glycolipid => H+ + GDP + (Gal)2 (GalNac)1 (Glc)1 (GlcNac)1 (LFuc)2 (Cer)1 in the cytosol. 3-Galactosyl-N-Acetylglucosaminide 4-Alpha-L-Fucosyltransferase (EC 2.4.1.65), encoded by FUT5 or FUT6 or FUT3. KEGG R06162.
- Uridine-5'-Diphosphate-D-Galactose + Fuc-alpha1->2Gal-beta1->3GlcNAc-beta1->3Gal-beta1->4Glc-beta1-1'Cer => H+ + Uridine Diphosphate + Gal-Alpha1->3(Fuc-Alpha1->2)Gal-Beta1->3GlcNac-Beta1->3LacCer in the cytosol. Fucosylgalactoside 3-Alpha-Galactosyltransferase (EC 2.4.1.37), encoded by ABO or ABO. KEGG R06168.
- Guanosine-5'-Diphosphate-L-Fucose + Fuc-alpha1->2Gal-beta1->3GlcNAc-beta1->3Gal-beta1->4Glc-beta1-1'Cer => GDP + Leb glycolipid ((Gal)2 (Glc)1 (GlcNAc)1 (LFuc)2 (Cer)1) in the cytosol. 3-Galactosyl-N-Acetylglucosaminide 4-Alpha-L-Fucosyltransferase (EC 2.4.1.65), encoded by FUT5 or FUT6 or FUT3. KEGG R06163.
- Guanosine-5'-Diphosphate-L-Fucose + (Gal)3 (Glc)1 (GlcNac)1 (Cer)1 => GDP + Gal-Alpha1->3(Fuc-Alpha1->2)Gal-Beta1->3GlcNac-Beta1->3LacCer in the cytosol. Galactoside 2-Alpha-L-Fucosyltransferase (EC 2.4.1.69), encoded by FUT1 or FUT2. KEGG R06170.
- Guanosine-5'-Diphosphate-L-Fucose + Alpha-N-Acetylneuraminyl-2,3-Beta-D-Galactosyl-1,4-N-Acetyl-Beta-D-Glucosaminyl-1,3-Beta-D-Galactosyl-1,4-D-Glucosylceramide => H+ + GDP + Iv3-A-Neuac,Iii3-A-Fuc-Nlc4Cer in the cytosol. 4-Galactosyl-N-Acetylglucosaminide 3-Alpha-L-Fucosyltransferase (EC 2.4.1.152, 2.4.1.-), encoded by FUT9 or FUT7 or FUT4. KEGG R06075.
- Guanosine-5'-Diphosphate-L-Fucose + NLc5Cer ((Gal)3 (Glc)1 (GlcNAc)1 (Cer)1) => GDP + Type II B Antigen in the cytosol. Galactoside 2-Alpha-L-Fucosyltransferase (EC 2.4.1.69), encoded by FUT1 or FUT2. KEGG R06027.
- Guanosine-5'-Diphosphate-L-Fucose + Type IIH glycolipid ((Gal)2 (Glc)1 (GlcNAc)1 (LFuc)1 (Cer)1) => GDP + Ley glycolipid ((Gal)2 (Glc)1 (GlcNAc)1 (LFuc)2 (Cer)1) in the cytosol. 4-Galactosyl-N-Acetylglucosaminide 3-Alpha-L-Fucosyltransferase (EC 2.4.1.152, 2.4.1.-), encoded by FUT9 or FUT7 or FUT4. KEGG R06095.
- Guanosine-5'-Diphosphate-L-Fucose + Paragloboside => GDP + Type IIH glycolipid ((Gal)2 (Glc)1 (GlcNAc)1 (LFuc)1 (Cer)1) in the cytosol. HMR_0883 (EC 2.4.1.69), encoded by FUT1 or FUT2. KEGG R06024.
- Uridine-5'-Diphosphate-D-Galactose + Type IIH glycolipid ((Gal)2 (Glc)1 (GlcNAc)1 (LFuc)1 (Cer)1) => Uridine Diphosphate + Type II B Antigen in the cytosol. HMR_0881 (EC 2.4.1.37), encoded by ABO or ABO. KEGG R06029.
- Uridine-5'-Diphosphate-N-Acetyl-D-Galactosamine + Type IIH glycolipid ((Gal)2 (Glc)1 (GlcNAc)1 (LFuc)1 (Cer)1) => Uridine Diphosphate + Type-II-A-Antigen in the cytosol. Glycoprotein-Fucosylgalactoside Alpha-N-Acetylgalactosaminyltransferase (EC 2.4.1.40), encoded by ABO or ABO. KEGG R06187.
- Uridine-5'-Diphosphate-D-Galactose + Type-II-A-Antigen => Uridine Diphosphate + (Gal)3 (GalNac)1 (Glc)1 (GlcNac)1 (LFuc)1 (Cer)1 in the cytosol. HMR_0885 (EC 2.4.1.-), no gene assigned. KEGG R06198.
- Guanosine-5'-Diphosphate-L-Fucose + (Gal)3 (GalNac)1 (Glc)1 (GlcNac)1 (LFuc)1 (Cer)1 => GDP + Type Iiih Glycolipid in the cytosol. HMR_0886 (EC 2.4.1.69), encoded by FUT1 or FUT2. KEGG R06031.
- Uridine-5'-Diphosphate-N-Acetyl-D-Galactosamine + Type Iiih Glycolipid => H+ + Uridine Diphosphate + Type Iiia Glycolipid in the cytosol. Glycoprotein-Fucosylgalactoside Alpha-N-Acetylgalactosaminyltransferase (EC 2.4.1.40), encoded by ABO or ABO. KEGG R06197.
- Guanosine-5'-Diphosphate-L-Fucose + Paragloboside => GDP + Lacto-N-fucopentaosyl III ceramide ((Gal)2 (Glc)1 (GlcNAc)1 (LFuc)1 (Cer)1) in the cytosol. 4-Galactosyl-N-Acetylglucosaminide 3-Alpha-L-Fucosyltransferase (EC 2.4.1.152, 2.4.1.65, 2.4.1.-), encoded by FUT5 or FUT6 or FUT3 or FUT9 or FUT4. KEGG R06025.
- Guanosine-5'-Diphosphate-L-Fucose + Nlc8Cer => GDP + (Gal)4 (Glc)1 (GlcNac)3 (LFuc)1 (Cer)1 in the cytosol. 4-Galactosyl-N-Acetylglucosaminide 3-Alpha-L-Fucosyltransferase (EC 2.4.1.152, 2.4.1.65, 2.4.1.-), encoded by FUT5 or FUT6 or FUT3 or FUT9 or FUT4. KEGG R06039.
- Guanosine-5'-Diphosphate-L-Fucose + (Gal)4 (Glc)1 (GlcNac)3 (LFuc)1 (Cer)1 => GDP + (Gal)4 (Glc)1 (GlcNAc)3 (LFuc)2 (Cer)1 in the cytosol. 4-Galactosyl-N-Acetylglucosaminide 3-Alpha-L-Fucosyltransferase (EC 2.4.1.152, 2.4.1.65, 2.4.1.-), encoded by FUT5 or FUT6 or FUT3 or FUT9 or FUT4. KEGG R06222.
- Guanosine-5'-Diphosphate-L-Fucose + (Gal)4 (Glc)1 (GlcNAc)3 (LFuc)2 (Cer)1 => GDP + (Gal)4 (Glc)1 (GlcNac)3 (LFuc)3 (Cer)1 in the cytosol. 4-Galactosyl-N-Acetylglucosaminide 3-Alpha-L-Fucosyltransferase (EC 2.4.1.152, 2.4.1.65, 2.4.1.-), encoded by FUT5 or FUT6 or FUT3 or FUT9 or FUT4. KEGG R06224.
- Guanosine-5'-Diphosphate-L-Fucose + Nlc6Cer => H+ + GDP + V3Fuc-Nlc6Cer in the cytosol. 4-Galactosyl-N-Acetylglucosaminide 3-Alpha-L-Fucosyltransferase (EC 2.4.1.152, 2.4.1.65, 2.4.1.-), encoded by FUT5 or FUT6 or FUT3 or FUT9 or FUT4. KEGG R06038.
- Guanosine-5'-Diphosphate-L-Fucose + V3Fuc-Nlc6Cer => GDP + V3Fuc,III3Fuc-nLc6Cer ((Gal)3 (Glc)1 (GlcNAc)2 (LFuc)2 (Cer)1) in the cytosol. 4-Galactosyl-N-Acetylglucosaminide 3-Alpha-L-Fucosyltransferase (EC 2.4.1.152, 2.4.1.65, 2.4.1.-), encoded by FUT5 or FUT6 or FUT3 or FUT9 or FUT4. KEGG R06221.
- Guanosine-5'-Diphosphate-L-Fucose + Nlc6Cer => H+ + GDP + Vi2Fuc-Nlc6 in the cytosol. HMR_0898 (EC 2.4.1.69), encoded by FUT1 or FUT2. KEGG R06035.
- Guanosine-5'-Diphosphate-L-Fucose + Vi2Fuc-Nlc6 => GDP + (Gal)3 (Glc)1 (GlcNac)2 (LFuc)2 (Cer)1 in the cytosol. 4-Galactosyl-N-Acetylglucosaminide 3-Alpha-L-Fucosyltransferase (EC 2.4.1.152, 2.4.1.65, 2.4.1.-), encoded by FUT5 or FUT6 or FUT3 or FUT9 or FUT4. KEGG R06076.
- Guanosine-5'-Diphosphate-L-Fucose + (Gal)3 (Glc)1 (GlcNac)2 (LFuc)2 (Cer)1 => GDP + (Gal)3 (Glc)1 (GlcNac)2 (LFuc)3 (Cer)1 in the cytosol. 4-Galactosyl-N-Acetylglucosaminide 3-Alpha-L-Fucosyltransferase (EC 2.4.1.152, 2.4.1.65, 2.4.1.-), encoded by FUT5 or FUT6 or FUT3 or FUT9 or FUT4. KEGG R06227.
- Uridine-5'-Diphosphate-D-Galactose + Vi2Fuc-Nlc6 => H+ + Uridine Diphosphate + (Gal)4 (Glc)1 (GlcNac)2 (LFuc)1 (Cer)1 in the cytosol. Fucosylgalactoside 3-Alpha-Galactosyltransferase (EC 2.4.1.37), encoded by ABO or ABO. KEGG R06190.
- Uridine-5'-Diphosphate-N-Acetyl-D-Galactosamine + Vi2Fuc-Nlc6 => Uridine Diphosphate + (Gal)3 (GalNac)1 (Glc)1 (GlcNac)2 (LFuc)1 (Cer)1 in the cytosol. Glycoprotein-Fucosylgalactoside Alpha-N-Acetylgalactosaminyltransferase (EC 2.4.1.40), encoded by ABO or ABO. KEGG R06193.
- Uridine-5'-Diphosphate-D-Galactose + (Gal)3 (GalNac)1 (Glc)1 (GlcNac)2 (LFuc)1 (Cer)1 => Uridine Diphosphate + (Gal)4 (GalNac)1 (Glc)1 (GlcNac)2 (LFuc)1 (Cer)1 in the cytosol. HMR_0903 (EC 2.4.1.-), no gene assigned. KEGG R06192.
- Guanosine-5'-Diphosphate-L-Fucose + (Gal)4 (GalNac)1 (Glc)1 (GlcNac)2 (LFuc)1 (Cer)1 => GDP + (Gal)4 (GalNac)1 (Glc)1 (GlcNac)2 (LFuc)2 (Cer)1 in the cytosol. HMR_0904 (EC 2.4.1.69), encoded by FUT1 or FUT2. KEGG R06041.
- Uridine-5'-Diphosphate-N-Acetyl-D-Galactosamine + (Gal)4 (GalNac)1 (Glc)1 (GlcNac)2 (LFuc)2 (Cer)1 => Uridine Diphosphate + Type Iiiab in the cytosol. Glycoprotein-Fucosylgalactoside Alpha-N-Acetylgalactosaminyltransferase (EC 2.4.1.40), encoded by ABO or ABO. KEGG R06191.
- Guanosine-5'-Diphosphate-L-Fucose + Lactoisooctaosylceramide ((Gal)4 (Glc)1 (GlcNAc)3 (Cer)1) => GDP + Monofucosyllactoisooctaosylceramide in the cytosol. Galactoside 2-Alpha-L-Fucosyltransferase (EC 2.4.1.69), encoded by FUT1 or FUT2. KEGG R06085.
- Guanosine-5'-Diphosphate-L-Fucose + Monofucosyllactoisooctaosylceramide => GDP + (Gal)4 (Glc)1 (GlcNAc)3 (LFuc)2 (Cer)1 in the cytosol. Galactoside 2-Alpha-L-Fucosyltransferase (EC 2.4.1.69), encoded by FUT1 or FUT2. KEGG R06086.
- Guanosine-5'-Diphosphate-L-Fucose + Nlc6Cer => H+ + GDP + Iii3Fuc-Nlc6Cer in the cytosol. 4-Galactosyl-N-Acetylglucosaminide 3-Alpha-L-Fucosyltransferase (EC 2.4.1.152, 2.4.1.65, 2.4.1.-), encoded by FUT5 or FUT6 or FUT3 or FUT9 or FUT4. KEGG R06230.
- Uridine-5'-Diphosphate-D-Galactose + D-Glucosylceramide => Uridine Diphosphate + (Gal)3 (Glc)1 (GlcNac)1 (Cer)1 in the cytosol. N-Acetyllactosaminide 3-Alpha-Galactosyltransferase (EC 2.4.1.87), no gene assigned. KEGG R06169.
- Uridine-5'-Diphosphate-D-Galactose + Lactotriaosylceramide => H+ + Uridine Diphosphate + Paragloboside in the cytosol. HMR 0875 (EC 2.4.1.-), encoded by B4GALT1 or B4GALT2 or B4GALT4 or B4GALT3. KEGG R05977.
- Cytidine-5'-Monophosphate-N-Acetyl-Beta-Neuraminate + Paragloboside => H+ + Cytidine 5'-Monophosphate + Alpha-N-Acetylneuraminyl-2,3-Beta-D-Galactosyl-1,4-N-Acetyl-Beta-D-Glucosaminyl-1,3-Beta-D-Galactosyl-1,4-D-Glucosylceramide in the cytosol. Neolactotetraosylceramide Alpha-2, 3-Sialyltransferase (EC 2.4.99.10), encoded by ST3GAL6. KEGG R06026.
- Cytidine-5'-Monophosphate-N-Acetyl-Beta-Neuraminate + Alpha-N-Acetylneuraminyl-2,3-Beta-D-Galactosyl-1,4-N-Acetyl-Beta-D-Glucosaminyl-1,3-Beta-D-Galactosyl-1,4-D-Glucosylceramide => H+ + 3',8'-LD1 + Cytidine 5'-Monophosphate in the cytosol. Alpha-N-Acetylneuraminate Alpha-2, 8-Sialyltransferase (EC 2.4.99.8), encoded by ST8SIA1. KEGG R06032.
- Uridine-5'-Diphosphate-D-Galactose + Paragloboside => Uridine Diphosphate + NLc5Cer ((Gal)3 (Glc)1 (GlcNAc)1 (Cer)1) in the cytosol. N-Acetyllactosaminide 3-Alpha-Galactosyltransferase (EC 2.4.1.87), no gene assigned. KEGG R05978.
- Uridine-5'-Diphosphate-N-Acetyl-Alpha-D-Glucosamine + Paragloboside => H+ + Uridine Diphosphate + N-Acetyl-D-Glucosaminyl-1,3-Beta-D-Galactosyl-1,4-N-Acetyl-Beta-D-Glucosaminyl-1,3-Beta-D-Galactosyl-1,4-Beta-D-Glucosylceramide in the cytosol. N-Acetyllactosaminide Beta-1, 3-N-Acetylglucosaminyltransferase (EC 2.4.1.149, 2.4.1.-), encoded by B3GNT2 or B4GAT1 or B3GNT4 or B3GNT3. KEGG R05975.
- Uridine-5'-Diphosphate-D-Galactose + N-Acetyl-D-Glucosaminyl-1,3-Beta-D-Galactosyl-1,4-N-Acetyl-Beta-D-Glucosaminyl-1,3-Beta-D-Galactosyl-1,4-Beta-D-Glucosylceramide => H+ + Uridine Diphosphate + Nlc6Cer in the cytosol. HMR 0890 (EC 2.4.1.-), encoded by B4GALT1 or B4GALT2 or B4GALT4 or B4GALT3. KEGG R06033.
- Uridine-5'-Diphosphate-N-Acetyl-Alpha-D-Glucosamine + Nlc6Cer => H+ + Uridine Diphosphate + Nlc7Cer in the cytosol. N-Acetyllactosaminide Beta-1, 3-N-Acetylglucosaminyltransferase (EC 2.4.1.149, 2.4.1.-), encoded by B3GNT2 or B4GAT1 or B3GNT4 or B3GNT3. KEGG R05974.
- Uridine-5'-Diphosphate-D-Galactose + Nlc7Cer => H+ + Uridine Diphosphate + Nlc8Cer in the cytosol. HMR_0892 (EC 2.4.1.-), no gene assigned. KEGG R06097.
- Uridine-5'-Diphosphate-N-Acetyl-Alpha-D-Glucosamine + Nlc6Cer => H+ + Uridine Diphosphate + (Gal)3 (Glc)1 (Glcnac)3 (Cer)1 in the cytosol. HMR 0906 (EC 2.4.1.150), encoded by GCNT2. KEGG R06189.
- Uridine-5'-Diphosphate-D-Galactose + (Gal)3 (Glc)1 (Glcnac)3 (Cer)1 => Uridine Diphosphate + Lactoisooctaosylceramide ((Gal)4 (Glc)1 (GlcNAc)3 (Cer)1) in the cytosol. HMR 0907 (EC 2.4.1.-), no gene assigned. KEGG R06021.
- Cytidine-5'-Monophosphate-N-Acetyl-Beta-Neuraminate + Nlc6Cer => H+ + Vi3Neuac-Nlc6Cer + Cytidine 5'-Monophosphate in the cytosol. HMR 0910 (EC 2.4.99.10), encoded by ST3GAL6. KEGG R06037.
- Uridine-5'-Diphosphate-N-Acetyl-D-Galactosamine + Alpha-N-Acetylneuraminosyl-(2->3)-Beta-D-Galactosyl-(1->4)-Beta-D-Glucosylceramide => H+ + Uridine Diphosphate + N-Acetyl-Beta-D-Galactosaminyl-(1->4)-[Alpha-N-Acetylneuraminosyl-(2->3)]-Beta-D-Galactosyl-Beta-D-Glucosyl-(1<->1)-Ceramide Anion in the cytosol. (N-Acetylneuraminyl)-Galactosylglucosylceramide N-Acetylgalactosaminyltransferase (EC 2.4.1.92), encoded by B4GALNT1. KEGG R05939.
- H2O + N-Acetyl-Beta-D-Galactosaminyl-(1->4)-[Alpha-N-Acetylneuraminosyl-(2->3)]-Beta-D-Galactosyl-Beta-D-Glucosyl-(1<->1)-Ceramide Anion => N-Acetyl-D-Galactosamine + Alpha-N-Acetylneuraminosyl-(2->3)-Beta-D-Galactosyl-(1->4)-Beta-D-Glucosylceramide in the cytosol. Beta-N-Acetylhexosaminidase (EC 3.2.1.52), encoded by HEXB or HEXD or HEXA. KEGG R06004.
- Cytidine-5'-Monophosphate-N-Acetyl-Beta-Neuraminate + Alpha-N-Acetylneuraminosyl-(2->3)-Beta-D-Galactosyl-(1->4)-Beta-D-Glucosylceramide => H+ + Cytidine 5'-Monophosphate + Gd3 in the cytosol. Alpha-N-Acetylneuraminate Alpha-2, 8-Sialyltransferase (EC 2.4.99.8), encoded by ST8SIA1. KEGG R05940.
- Gd3 + Uridine-5'-Diphosphate-N-Acetyl-D-Galactosamine => H+ + Uridine Diphosphate + GalNac-Beta1->4(Neuac-Alpha2->8Neuac2->3)Gal-Beta1->4Glc-Beta1->1'Cer in the cytosol. (N-Acetylneuraminyl)-Galactosylglucosylceramide N-Acetylgalactosaminyltransferase (EC 2.4.1.92), encoded by B4GALNT1. KEGG R05946.
- Uridine-5'-Diphosphate-D-Galactose + GalNac-Beta1->4(Neuac-Alpha2->8Neuac2->3)Gal-Beta1->4Glc-Beta1->1'Cer => H+ + Uridine Diphosphate + Gd1B in the cytosol. Ganglioside Galactosyltransferase (EC 2.4.1.62), encoded by B3GALT4 or B3GALT4. KEGG R05948.
- Cytidine-5'-Monophosphate-N-Acetyl-Beta-Neuraminate + Gd1B => H+ + Cytidine 5'-Monophosphate + Gt1B in the cytosol. Beta-Galactoside Alpha-2, 3-Sialyltransferase (EC 2.4.99.4), encoded by ST3GAL1 or ST3GAL4 or ST3GAL2. KEGG R05949.
- Cytidine-5'-Monophosphate-N-Acetyl-Beta-Neuraminate + Gd3 => H+ + Cytidine 5'-Monophosphate + Gt3 in the cytosol. Alpha-N-Acetylneuraminate Alpha-2, 8-Sialyltransferase (EC 2.4.99.8, 2.4.99.-), encoded by ST8SIA5 or ST8SIA1. KEGG R05947.
- Gt3 + Uridine-5'-Diphosphate-N-Acetyl-D-Galactosamine => H+ + Uridine Diphosphate + Gt2 in the cytosol. (N-Acetylneuraminyl)-Galactosylglucosylceramide N-Acetylgalactosaminyltransferase (EC 2.4.1.92), encoded by B4GALNT1. KEGG R05952.
- Uridine-5'-Diphosphate-D-Galactose + Gt2 => H+ + Uridine Diphosphate + Gt1C in the cytosol. Ganglioside Galactosyltransferase (EC 2.4.1.62), encoded by B3GALT4 or B3GALT4. KEGG R05953.
- Cytidine-5'-Monophosphate-N-Acetyl-Beta-Neuraminate + Gt1C => H+ + Cytidine 5'-Monophosphate + Gq1C in the cytosol. HMR_0858 (EC 2.4.1.87), no gene assigned. KEGG R05954.
- Uridine-5'-Diphosphate-D-Galactose + N-Acetyl-Beta-D-Galactosaminyl-(1->4)-[Alpha-N-Acetylneuraminosyl-(2->3)]-Beta-D-Galactosyl-Beta-D-Glucosyl-(1<->1)-Ceramide Anion => H+ + Uridine Diphosphate + Ganglioside Gm1 in the cytosol. Ganglioside Galactosyltransferase (EC 2.4.1.62), encoded by B3GALT4 or B3GALT4. KEGG R05941.
- H2O + Ganglioside Gm1 => D-Galactose + N-Acetyl-Beta-D-Galactosaminyl-(1->4)-[Alpha-N-Acetylneuraminosyl-(2->3)]-Beta-D-Galactosyl-Beta-D-Glucosyl-(1<->1)-Ceramide Anion in the cytosol. Beta-Galactosidase (EC 3.2.1.23), encoded by LCT or GLB1L or GLB1. KEGG R06010.
- Cytidine-5'-Monophosphate-N-Acetyl-Beta-Neuraminate + N-Acetyl-Beta-D-Galactosaminyl-(1->4)-[Alpha-N-Acetylneuraminosyl-(2->3)]-Beta-D-Galactosyl-Beta-D-Glucosyl-(1<->1)-Ceramide Anion => H+ + Cytidine 5'-Monophosphate + GalNac-Beta1->4(Neuac-Alpha2->8Neuac2->3)Gal-Beta1->4Glc-Beta1->1'Cer in the cytosol. Alpha-N-Acetylneuraminate Alpha-2, 8-Sialyltransferase (EC 2.4.99.8), encoded by ST8SIA1. KEGG R06009.
- Cytidine-5'-Monophosphate-N-Acetyl-Beta-Neuraminate + Ganglioside Gm1 => H+ + Cytidine 5'-Monophosphate + N-Acetylneuraminosyl-D-Galactosyl-N-Acetyl-D-Galactosaminyl-(N-Acetylneuraminosyl)-D-Galactosyl-D-Glucosylceramide Dianion in the cytosol. Beta-Galactoside Alpha-2, 3-Sialyltransferase (EC 2.4.99.4), encoded by ST3GAL1 or ST3GAL4 or ST3GAL2. KEGG R05942.
- Cytidine-5'-Monophosphate-N-Acetyl-Beta-Neuraminate + Ganglioside Gm1 => H+ + Cytidine 5'-Monophosphate + Gd1B in the cytosol. Alpha-N-Acetylneuraminate Alpha-2, 8-Sialyltransferase (EC 2.4.99.8), encoded by ST8SIA1. KEGG R06005.
- Cytidine-5'-Monophosphate-N-Acetyl-Beta-Neuraminate + Gibberellin A2 => H+ + Cytidine 5'-Monophosphate + N-Acetyl-Beta-D-Galactosaminyl-(1->4)-[Alpha-N-Acetylneuraminosyl-(2->3)]-Beta-D-Galactosyl-Beta-D-Glucosyl-(1<->1)-Ceramide Anion in the cytosol. Lactosylceramide Alpha-2, 3-Sialyltransferase (EC 2.4.99.9), encoded by ST6GALNAC2 or ST3GAL5. KEGG R06007.
- Cytidine-5'-Monophosphate-N-Acetyl-Beta-Neuraminate + Gibberellin A1 => H+ + Cytidine 5'-Monophosphate + Ganglioside Gm1 in the cytosol. Lactosylceramide Alpha-2, 3-Sialyltransferase (EC 2.4.99.9), encoded by ST3GAL5. KEGG R06003.
- Trihexosyl Ceramide + Uridine-5'-Diphosphate-N-Acetyl-D-Galactosamine => H+ + Uridine Diphosphate + Globoside in the cytosol. Globotriaosylceramide 3-Beta-N-Acetylgalactosaminyltransferase (EC 2.4.1.79), encoded by B3GALNT1. KEGG R05962.
- H2O + Globoside => Trihexosyl Ceramide + N-Acetyl-D-Galactosamine in the cytosol. Beta-N-Acetylhexosaminidase (EC 3.2.1.52), encoded by HEXB or HEXD or HEXA. KEGG R05963.
- Uridine-5'-Diphosphate-D-Galactose + Globoside => H+ + Uridine Diphosphate + Galactosylgloboside in the cytosol. HMR 0809 (EC 2.4.1.-), no gene assigned. KEGG R05964.
- Cytidine-5'-Monophosphate-N-Acetyl-Beta-Neuraminate + Galactosylgloboside => Cytidine 5'-Monophosphate + Monosialylgalactosylgloboside in the cytosol. Beta-Galactoside Alpha-2, 3-Sialyltransferase (EC 2.4.99.4), encoded by ST3GAL1 or ST3GAL4 or ST3GAL2. KEGG R05967.
- Uridine-5'-Diphosphate-N-Acetyl-D-Galactosamine + Monosialylgalactosylgloboside => Uridine Diphosphate + V3(Neuac)2-Gb5Cer ((Gal)3 (GalNAc)1 (Glc)1 (Neu5Ac)2 (Cer)1) in the cytosol. Alpha-N-Acetylneuraminate Alpha-2, 8-Sialyltransferase (EC 2.4.99.8), encoded by ST8SIA1.
- Globoside + Uridine-5'-Diphosphate-N-Acetyl-D-Galactosamine => H+ + Uridine Diphosphate + N-Acetyl-D-galactosaminyl-N-Acetyl-D-galactosaminyl-1,3-D-galactosyl-1,4-D-galactosyl-1,4-D-glucosylceramide in the cytosol. Globoside Alpha-N-Acetylgalactosaminyltransferase (EC 2.4.1.88), encoded by GBGT1. KEGG R05965.
- H2O + N-Acetyl-D-galactosaminyl-N-Acetyl-D-galactosaminyl-1,3-D-galactosyl-1,4-D-galactosyl-1,4-D-glucosylceramide => N-Acetyl-D-Galactosamine + Globoside in the cytosol. Alpha-N-Acetylgalactosaminidase (EC 3.2.1.49), encoded by NAGA. KEGG R05966.
- Uridine-5'-Diphosphate-N-Acetyl-D-Galactosamine + Trihexosyl Ceramide => H+ + Globoside + Uridine Diphosphate in the lysosome. Globotriaosylceramide 3-Beta-N-Acetylgalactosaminyltransferase (EC 2.4.1.79), encoded by B3GALNT1. KEGG R05962.
- H2O + Globoside => N-Acetyl-D-Galactosamine + Trihexosyl Ceramide in the lysosome. Beta-N-Acetylhexosaminidase (EC 3.2.1.52), encoded by HEXB or HEXD or HEXA.
- N-Acetyl-Beta-D-Galactosaminyl-(1->4)-[Alpha-N-Acetylneuraminosyl-(2->3)]-Beta-D-Galactosyl-Beta-D-Glucosyl-(1<->1)-Ceramide Anion + Gm2A => Gm2A:Gm2-Ganglioside in the lysosome. HMR 0835 (EC 2.4.1.92), encoded by GM2A.
- H2O + Gm2A:Gm2-Ganglioside => N-Acetyl-D-Galactosamine + Alpha-N-Acetylneuraminosyl-(2->3)-Beta-D-Galactosyl-(1->4)-Beta-D-Glucosylceramide + Gm2A in the lysosome. Beta-N-Acetylhexosaminidase (EC 3.2.1.52), encoded by HEXB or HEXD or HEXA.

Genes: B4GALT6, UGT8, GALC, GAL3ST1, SULT1A3, GLA, B3GALNT1, HEXB, HEXD, HEXA, GBGT1, NAGA, ST3GAL1, ST3GAL4, ST3GAL2, FUT1, FUT2, ST8SIA1, B4GALNT1, B3GALT4, LCT, GLB1L, GLB1, ST3GAL5, ST8SIA5, ST6GALNAC5, ST6GALNAC4, ST6GALNAC6, ST6GALNAC3, NEU2, NEU3, NEU4, NEU1, TICRR, GM2A, ST6GALNAC2, B3GNT5, B3GALT2, B3GALT1, B3GALT5, ST3GAL3, FUT5, FUT6, FUT3, ABO, B4GALT1, B4GALT2, B4GALT4, B4GALT3, ST3GAL6, FUT9, FUT7, FUT4, B3GNT2, B4GAT1, B3GNT4, B3GNT3, GCNT2